Reaction: cytidine(32)/guanosine(34) in tRNA (MNXM1090004) + 2 S-adenosyl-L-methionine (MNXM1363767) = 2'-O-methylcytidine(32)/2'-O-methylguanosine(34) in tRNA (MNXM1090005) + 2 S-adenosyl-L-homocysteine (MNXM1102167)
Not balanced or not checked.
Compounds:
- cytidine(32)/guanosine(34) in tRNA (MNXM1090004; rheaG:10246)
- S-adenosyl-L-methionine (MNXM1363767; chebi:59789), C15H23N6O5S, charge 1, SMILES C[S+](CC[C@H]([NH3+])C(=O)[O-])C[C@H]1O[C@@H](N2C=NC3=C2N=CN=C3N)[C@H](O)[C@@H]1O
- 2'-O-methylcytidine(32)/2'-O-methylguanosine(34) in tRNA (MNXM1090005; rheaG:10247)
- S-adenosyl-L-homocysteine (MNXM1102167; chebi:57856), C14H20N6O5S, charge 0, SMILES NC1=NC=NC2=C1N=CN2[C@@H]1O[C@H](CSCC[C@H]([NH3+])C(=O)[O-])[C@@H](O)[C@H]1O

The same reaction in each source database:
- Rhea: cytidine(32)/guanosine(34) in tRNA + 2 S-adenosyl-L-methionine = 2'-O-methylcytidine(32)/2'-O-methylguanosine(34) in tRNA + 2 S-adenosyl-L-homocysteine + 2 H(+)

Names: tRNA (cytidine(32)/guanosine(34)-2'-O)-methyltransferase
EC numbers: 2.1.1.205 (tRNA (cytidine(32)/guanosine(34)-2'-O)-methyltransferase)
Source identifiers: Rhea 42396
MetaNetX MNXR168172
